uncharacterized protein
KEGG ortholog K07134
